Ortholog: tyrosine-protein kinase Fes/Fps
KEGG ortholog K07527
Symbol: FES, FPS
EC: 2.7.10.2

## Pathways
  Axon guidance (map04360)

## Functional classification
  KEGG Orthology (KO) > Brite Hierarchies > Protein families: metabolism > Protein kinases
  KEGG Orthology (KO) > Brite Hierarchies > Protein families: genetic information processing > Membrane trafficking
  Enzymes > 2. Transferases > 2.7  Transferring phosphorus-containing groups > 2.7.10  Protein-tyrosine kinases > 2.7.10.2  non-specific protein-tyrosine kinase
  Protein kinases > Non-receptor tyrosine kinases > FES family
  Membrane trafficking > Endocytosis > Bin/Amphiphysin/Rvs (BAR) family proteins > F-BAR proteins

## Genes in model organisms
  Homo sapiens (human): FES
  Mus musculus (house mouse): Fes
  Rattus norvegicus (rat): Fes
  Danio rerio (zebrafish): fes

## Cross-references
  GO: 0004715

## References
  Roebroek AJ et al. The structure of the human c-fes/fps proto-oncogene. EMBO J 4:2897-903 (1985) PMID:4065096
  Laurent CE and Smithgall TE. The c-Fes tyrosine kinase cooperates with the breakpoint cluster region protein (Bcr) to induce neurite extension in a Rac- and Cdc42-dependent manner. Exp Cell Res 299:188-98 (2004) doi:10.1016/j.yexcr.2004.05.010
